A lipid-related gene of Homo sapiens (LIPID MAPS Proteome Database).

EC Number: 6.2.1.16
Catalytic Activity: ATP + acetoacetate + CoA = AMP + diphosphate + acetoacetyl-CoA.
Function: Activates acetoacetate to acetoacetyl-CoA. May be involved in utilizing ketone body for the fatty acid-synthesis during adipose tissue development (By similarity).
Similarity: Belongs to the ATP-dependent AMP-binding enzyme family.
Subcellular Location: Cytoplasm, cytosol .
Tissue Specificity: Highly expressed in kidney, heart and brain, but low in liver.
KEGG pathways: Butanoate metabolism
GO function: ATP binding (IEA); acetoacetate-CoA ligase activity (IEA); butyrate-CoA ligase activity (IEA)
GO process: adipose tissue development (IEA); cellular response to cholesterol (IEA); cellular response to glucose stimulus (IEA); cellular response to testosterone stimulus (IEA); fatty acid metabolic process (IEA); liver development (IEA); positive regulation of insulin secretion (IEA); response to drug (IEA); response to ethanol (IEA); response to nutrient (IEA); response to oleic acid (IEA); response to purine-containing compound (IEA); response to starvation (IEA); white fat cell differentiation (IEA)
GO component: cytoplasm (IEA)
Domains: AMP-binding, conserved site; AMP-dependent synthetase/ligase; Acetoacetyl-CoA synthase

This is AACS, acetoacetyl-CoA synthetase (Homo sapiens).